Curated chemical-gene interactions, Comparative Toxicogenomics Database
Organism: Rattus norvegicus

Effects on cell and tissue processes:
- [Aconitine affects alanine metabolic process] which results in increased abundance of the compound, in Heart (PMID 33236894)
- [methylmercuric chloride affects amino acid biosynthetic process] which results in decreased abundance of the compound, in Feces (PMID 31918252)
- [acetosulfame affects amino acid metabolic process] which results in decreased abundance of the compound, in Plasma (PMID 35588986)
- [Carticaine affects amino acid metabolic process] which results in decreased abundance of the compound, in Schwann Cells, Cell Line, Transformed (PMID 39580065)
- [Cisplatin affects amino acid metabolic process] which results in decreased abundance of the compound, in Serum (PMID 39182635)
- [Clay affects amino acid metabolic process] which results in decreased abundance of the compound, in Kidney (PMID 34517062)
- [ershiwuwei shanhu affects amino acid metabolic process] which results in decreased abundance of the compound, in Liver (PMID 34517062)
- [ershiwuwei shanhu affects amino acid metabolic process] which results in decreased abundance of the compound, in Kidney (PMID 34517062)
- [Genistein affects amino acid metabolic process] which results in decreased abundance of the compound, in Plasma (PMID 39954026)
- [Lidocaine affects amino acid metabolic process] which results in decreased abundance of the compound, in Schwann Cells, Cell Line, Transformed (PMID 39580065)
- [Saccharin affects amino acid metabolic process] which results in decreased abundance of the compound, in Plasma (PMID 35588986)
- [Selenium deficiency affects amino acid metabolic process] which results in decreased abundance of the compound, in Heart (PMID 38796086)
- [triptolide affects amino acid metabolic process] which results in increased abundance of the compound, in Serum (PMID 33832337)
- [Carticaine affects amino acid transport] which results in increased secretion of the compound, in Schwann Cells, Cell Line, Transformed (PMID 39580065)
- [Azure A co-treated with the compound] affects ammonium homeostasis, in Liver (PMID 33775737)
- the compound results in increased cellular respiration, in Liver (PMID 37217012)
- the compound results in increased gluconeogenesis, in Liver (PMID 33775737, 37217012)
- [the compound results in increased gluconeogenesis] which results in increased abundance of Glucose, in Liver (PMID 37217012)
- Azure A inhibits the reaction [the compound results in increased gluconeogenesis], in Liver (PMID 33775737)
- Clomipramine inhibits the reaction [[the compound results in increased gluconeogenesis] which results in increased abundance of Glucose], in Liver (PMID 37217012)
- the compound affects lactate metabolic process, in Liver (PMID 37217012)
- [the compound affects lactate metabolic process] which results in increased abundance of Lactic Acid, in Liver (PMID 37217012)
- Clomipramine inhibits the reaction [[the compound affects lactate metabolic process] which results in increased abundance of Lactic Acid], in Liver (PMID 37217012)
- [perfluorooctane sulfonic acid results in decreased L-alanine transport] which results in decreased secretion of the compound, in Cerebellar Cortex, Neurons, Cells, Cultured (PMID 33027616)
- [perfluorooctanoic acid results in decreased L-alanine transport] which results in decreased secretion of the compound, in Cerebellar Cortex, Neurons, Cells, Cultured (PMID 33027616)
- [Chlorpyrifos affects metabolic process] which results in decreased abundance of the compound, in Plasma (PMID 32179266)
- [Azure A co-treated with the compound] affects oxygen transport, in Liver (PMID 33775737)
- [[Azure A co-treated with the compound] affects oxygen transport] which results in increased uptake of Oxygen, in Liver (PMID 33775737)
- the compound affects pyruvate metabolic process, in Liver (PMID 37217012)
- [the compound affects pyruvate metabolic process] which results in increased abundance of Pyruvic Acid, in Liver (PMID 37217012)
- [Azure A co-treated with the compound] affects pyruvate metabolic process, in Liver (PMID 33775737)
- [[Azure A co-treated with the compound] affects pyruvate metabolic process] which results in increased abundance of Pyruvic Acid, in Liver (PMID 33775737)
- Clomipramine affects the reaction [[the compound affects pyruvate metabolic process] which results in increased abundance of Pyruvic Acid], in Liver (PMID 37217012)
- the compound affects urea metabolic process, in Liver (PMID 33775737, 37217012)
- [the compound affects urea metabolic process] which results in increased abundance of Urea, in Liver (PMID 33775737, 37217012)
- Azure A inhibits the reaction [[the compound affects urea metabolic process] which results in increased abundance of Urea], in Liver (PMID 33775737)
- Clomipramine inhibits the reaction [[the compound affects urea metabolic process] which results in increased abundance of Urea], in Liver (PMID 37217012)

Compound: Alanine (MeSH D000409)
